L-methionine biosynthesis via de novo pathway in Dictyostelium discoideum (Social amoeba)

Class: Amino-acid biosynthesis

Sub-pathway: L-methionine from L-homocysteine (MetE route)
Step 1 of 1: 5-methyltetrahydropteroyltriglutamate--homocysteine methyltransferase, gene metE, UniProt Q54X49, EC 2.1.1.14
  5-methyltetrahydropteroyltri-L-glutamate + L-homocysteine = tetrahydropteroyltri-L-glutamate + L-methionine [RHEA:21196]
  Cofactors: Zn(2+)
  Function: Catalyzes the transfer of a methyl group from 5-methyltetrahydrofolate to homocysteine resulting in methionine formation.

Sub-pathway: L-methionine from L-homocysteine (MetH route)
Step 1 of 1: Methionine synthase, gene mtr, UniProt Q54P92, EC 2.1.1.13
  (6S)-5-methyl-5,6,7,8-tetrahydrofolate + L-homocysteine = (6S)-5,6,7,8-tetrahydrofolate + L-methionine [RHEA:11172]
  Cofactors: methylcob(III)alamin, Zn(2+)
  Function: Catalyzes the transfer of a methyl group from methyl-cobalamin to homocysteine, yielding enzyme-bound cob(I)alamin and methionine. Subsequently, remethylates the cofactor using methyltetrahydrofolate (By similarity).
